PP242
Homo sapiens, Comparative Toxicogenomics Database, MeSH C572919

PP242 results in decreased expression of mRNA:
- ACSS2, AKR1A1, ALDOA, ALDOC, AP1M1, AP1M2, ASAH1, ATP6V0A1, BHLHE40, CLN3, CLTC, CTNS, CTSS, CYP51A1, DDIT4, DDX23, DHCR24, DHCR7, DHX15, DNASE2, EBP, EFTUD2, ENO2, ENTPD4, FADS2, FDFT1, GALM, GALNS, GPI, HK1, HK2, HKDC1, HMGCR, HMGCS1, HSD17B7, HYAL1, IDS, LDHA, LDLR, LIPA, LSS, MSMO1, NAGLU, NEU1, NPC1, NSDHL, P4HA1, PCSK9, PDK1, PGAM1, PGK1, PIK3R3, PKM, PLOD2, PRPF4, SC5D, SLC11A2, SLC17A5, SLC2A1, SLC2A3, SNRPD1, SNRPF, SQLE, SRSF2, STARD4, TCERG1, TFRC, TPI1, U2SURP (PMID 30679557)

PP242 results in increased expression of mRNA:
- ALDH1A3, ALDH3A2, AP1S1, ARSG, ATP6V0D1, ATP6V1H, BUD31, CTSD, CTSF, DDX42, EIF4B, FUCA1, GAA, GLB1, GM2A, GNS, HEXA, HNRNPA1, HNRNPC, HNRNPU, HSPA8, LSM2, LSM3, LSM7, MAGOH, MAGOHB, NCBP1, PFKL, PPIE, PPIH, PRPF31, PSAP, RBM8A, RBMX, SF3A1, SF3A3, SMIM29, SMPD1, SNRPD3, SNRPE, SNU13, SRSF3, TPP1, ZMAT2 (PMID 30679557)

PP242 results in decreased activity of protein:
- CRTC2, MTOR (PMID 23440206)
- TGFB1 (PMID 31652400)

PP242 results in increased expression of protein:
- PML (PMID 23440206)

PP242 results in increased activity of protein:
- PRMT5 (PMID 31473880)

Interactions in context:
- PML protein results in decreased susceptibility to PP242 (PMID 23440206)

Effects on cell and tissue processes:
- PP242 promotes the reaction [Arsenic Trioxide results in increased activation of cysteine-type endopeptidase activity involved in apoptotic process], in Cell Line, Tumor (PMID 23440206)
- PML protein inhibits the reaction [PP242 results in increased cell death], in Cell Line, Tumor (PMID 23440206)
- [apabetalone co-treated with PP242] results in decreased cell population proliferation, in Muscles, Cell Line, Tumor (PMID 35472745)
- apabetalone promotes the reaction [PP242 results in decreased cellular metabolic process], in Muscles, Cell Line, Tumor (PMID 35472745)
- PP242 results in decreased cellular metabolic process, in Embryo, Mammalian, Neural Stem Cells, Cells, Cultured (PMID 31652400)
- PP242 results in decreased cellular metabolic process, in Muscles, Cell Line, Tumor (PMID 35472745)
- [Arsenic Trioxide co-treated with PP242] results in increased positive regulation of apoptotic process, in Cell Line, Tumor (PMID 23440206)
